# N-acyl-aromatic amino acid:oxygen 2-oxidoreductase
KEGG reaction R13709

Equation
N-Acyl-L-tryptophan + Oxygen <=> (2E)-N-Acyl-2-dehydrotryptophan + Hydrogen peroxide

Enzymes
- N-acyl-aromatic-amino-acid desaturase (EC 1.3.3.19)
